Organism: Arabidopsis thaliana
Source: AGRIS AtRegNet

Targets (4):
- PHB (AT2G34710), Homeobox-leucine zipper family protein / lipid-binding START domain-containing protein: direct, Taylor-Teeples et al. 2014, PMID 25533953
- AT3G23090, TPX2 (targeting protein for Xklp2) protein family: direct, Taylor-Teeples et al. 2014, PMID 25533953
- AT4G35160, O-methyltransferase family protein: direct, Taylor-Teeples et al. 2014, PMID 25533953
- MYB46 (AT5G12870), myb domain protein 46: direct, Taylor-Teeples et al. 2014, PMID 25533953

Regulon: ATAUX2-11 regulon
Regulator gene: AT5G43700, AUX/IAA transcriptional regulator family protein
